Causal activity model. Organism: Danio rerio.

1. activity of hdac1 [mutant phenotype: PMID 34723970]
   is causally upstream of or within positive regulation of cardiac muscle cell proliferation [mutant phenotype: PMID 34723970]
Other statements:
- hdac1
- molecular_function
- positive regulation of cardiac muscle cell proliferation

Gene products: hdac1

Model: Positive regulation of cardiac muscle cell proliferation enabled by hdac1 Drer